STP22 (SGD:S000000514)
Organism: Saccharomyces cerevisiae S288C
Type: Gene Ontology causal activity model

Annotated activities:
- STP22 acts in ATP export [PMID 26585826]
- STP22 acts in protein targeting to membrane [PMID 11511343]
- STP22 acts in protein targeting to vacuole [PMID 11511343]
- STP22 acts in late endosome to vacuole transport [PMID 17145965]
- STP22 acts in negative regulation of protein polyubiquitination [PMID 23645667]
- STP22 acts in reticulophagy [PMID 31802527]
- STP22 has ubiquitin binding [PMID 19380877]
Other statements:
- STP22 (located in cytoplasmic side of plasma membrane) [PMID 20028738]
- STP22 (located in cytosol) [PMID 26928762]
- STP22 (located in endosome) [PMID 11511343]
- STP22 (part of ESCRT I complex) [PMID 16615894]